TRNA-queuosine biosynthesis in Campylobacter lari (strain RM2100 / D67 / ATCC BAA-1060)

Class: tRNA modification

Member: NADPH-dependent 7-cyano-7-deazaguanine reductase, gene queF (Cla_0006), UniProt B9KE89, EC 1.7.1.13
  7-aminomethyl-7-carbaguanine + 2 NADP(+) = 7-cyano-7-carbaguanine + 2 NADPH + 3 H(+) [RHEA:13409]
  Location: Cytoplasm
  Function: Catalyzes the NADPH-dependent reduction of 7-cyano-7-deazaguanine (preQ0) to 7-aminomethyl-7-deazaguanine (preQ1).
  Evidence for the pathway: by sequence model
Member: Queuine tRNA-ribosyltransferase, gene tgt (Cla_0584), UniProt B9KFT3, EC 2.4.2.29
  7-aminomethyl-7-carbaguanine + guanosine(34) in tRNA = 7-aminomethyl-7-carbaguanosine(34) in tRNA + guanine [RHEA:24104]
  Cofactors: Zn(2+)
  Function: Catalyzes the base-exchange of a guanine (G) residue with the queuine precursor 7-aminomethyl-7-deazaguanine (PreQ1) at position 34 (anticodon wobble position) in tRNAs with GU(N) anticodons (tRNA-Asp, -Asn, -His and -Tyr). Catalysis occurs through a double-displacement mechanism. The nucleophile active site attacks the C1' of nucleotide 34 to detach the guanine base from the RNA, forming a covalent enzyme-RNA intermediate. The proton acceptor active site deprotonates the incoming PreQ1, allowing a nucleophilic attack on the C1' of the ribose to form the product. After dissociation, two additional enzymatic reactions on the tRNA convert PreQ1 to queuine (Q), resulting in the hypermodified nucleoside queuosine (7-(((4,5-cis-dihydroxy-2-cyclopenten-1-yl)amino)methyl)-7-deazaguanosine).
  Evidence for the pathway: by sequence model
